nimbin
Danio rerio, Comparative Toxicogenomics Database, MeSH C008621

Interactions in context:
- nimbin analog promotes the reaction [Alloxan results in increased expression of INS mRNA] (PMID 36089001)
- nimbin analog affects the reaction [Alloxan results in increased expression of PCK1 mRNA] (PMID 36089001)

Effects on cell and tissue processes:
- nimbin analog inhibits the reaction [Alloxan results in increased apoptotic process], in Insulin-Secreting Cells (PMID 36089001)
- nimbin analog inhibits the reaction [glimepiride inhibits the reaction [[Alloxan affects glucose metabolic process] which results in increased abundance of Glucose]], in Embryo, Nonmammalian (PMID 36089001)
- nimbin analog inhibits the reaction [[Alloxan affects glutathione metabolic process] which results in increased abundance of Glutathione], in Insulin-Secreting Cells (PMID 36089001)
- nimbin analog inhibits the reaction [Alloxan results in increased lipid oxidation], in Insulin-Secreting Cells (PMID 36089001)
- nimbin analog inhibits the reaction [[Alloxan affects reactive oxygen species metabolic process] which results in increased abundance of Reactive Oxygen Species], in Insulin-Secreting Cells (PMID 36089001)
- nimbin analog inhibits the reaction [[Alloxan affects superoxide metabolic process] which results in increased abundance of Superoxides], in Insulin-Secreting Cells, Intracellular Space (PMID 36089001)
